Relations of Homo sapiens EVC in Comparative Toxicogenomics Database, through Pathway Commons
Gene-to-gene relations here were derived automatically, often by joining two papers through a shared chemical. They need not mean that one gene acts on the other.

EVC has its state changed by AQP7 [PMID 11972053, 32406909]; AQP9 [PMID 11972053, 19341753, 32406909]; AS3MT [PMID 28537708, 32406909]; CTSL [PMID 23968587, 32406909]; GSTO1 [PMID 16930657, 32406909]; PNP [PMID 12928150, 19248796, 32406909]; SLCO1B1 [PMID 16479312, 32406909].
EVC is affected by Delta(9)-tetrahydrocannabinol [PMID 29691375]; N(alpha)-methyl-L-tryptophan [PMID 31054353]; Selenium [PMID 19244175]; Vincristine [PMID 23649840]; aflatoxin B1 [PMID 30157460]; all-trans-retinoic acid [PMID 23724009]; aristolochic acid A [PMID 33212167]; arsenite(3-) [PMID 32406909]; benzo[a]pyrene [PMID 30157460]; bisphenol A [PMID 31601247]; butanal [PMID 26079696]; calcitriol [PMID 21592394]; copper(II) sulfate [PMID 19549813]; dicrotophos [PMID 28302478]; doxorubicin [PMID 29803840]; formaldehyde [PMID 23649840]; leflunomide [PMID 28988120]; nickel atom [PMID 24768652, 25583101]; paracetamol [PMID 29067470]; sunitinib [PMID 31533062]; temozolomide [PMID 31758290]; testosterone [PMID 21592394]; valproic acid [PMID 28001369].
EVC is in a complex with G3BP1.